Class IV

Organism: Bacillus subtilis 168
Source: SubtiWiki functional category

Genes and their functions:
- cotT (BSU_12090): resistance of the spore
   product: spore coat protein (inner)
   localization: inner spore coat, localization depends on safA  [PMID 22171814, 19933362]
- ysnD (BSU_28320): protection of the spore
   product: spore coat protein
   localization: inner spore coat, localization depends on safA  [PMID 22171814, 19933362]
- yybI (BSU_40630): protection of the spore
   product: spore coat protein
   localization: inner spore coat, localization depends on safA [PMID 22171814]

Parent categories: Lifestyles > Sporulation > Sporulation proteins > Spore coat proteins
